# phenylacetate decarboxylase
EC 4.1.1.119
Class: Lyases > Carbon-carbon lyases > Carboxy-lyases
Systematic name: phenylacetate carboxy-lyase
Also called: phdB (gene name)

Reaction:
- phenylacetate = toluene + CO2

Reactions in KEGG:
- Phenylacetic acid <=> Toluene + CO2 (R12504)

Substrates:
- phenylacetate

Products:
- toluene; CO2

Comment:
- This bacterial enzyme, isolated from anoxic, toluene-producing microbial communities, is a glycyl radical enzyme. It needs to be activated by a dedicated activating enzyme (PhdA). The activase catalyses the reductive cleavage of AdoMet, producing a 5'-deoxyadenosyl radical that leads to the production of the glycyl radical in PhdB.

History:
- EC 4.1.1.119 created 2019

References:
- Zargar K et al. In vitro Characterization of Phenylacetate Decarboxylase, a Novel Enzyme Catalyzing Toluene Biosynthesis in an Anaerobic Microbial Community. Sci Rep 6:31362 (2016) PMID:27506494
- Beller HR et al. Discovery of enzymes for toluene synthesis from anoxic microbial communities. Nat Chem Biol 14:451-457 (2018) PMID:29556105
- Rodrigues AV et al. Insight into the Mechanism of Phenylacetate Decarboxylase (PhdB), a Toluene-Producing Glycyl Radical Enzyme. Chembiochem 21:663-671 (2020) PMID:31512343
